Immunopathobiology and therapeutic targets related to cytokines in liver diseases
Immunopathobiology and therapeutic targets related to cytokines in liver diseases. Yong He, et al. Cell Mol Immunol. 2021 Jan;18(1):18-37. PMC7853124, F1

Roles of Th1 cytokines in the pathogenesis of liver diseases. IFN-γ activates the STAT1 signaling pathway by binding to IFN-γR1 and IFN-γR2, which induces liver injury and inflammation but inhibits liver regeneration and fibrosis. IFN-γ/STAT1 signaling facilitates the retention of antiviral CD4+ T cells in the liver by inducing CXCL9 expression in liver-resident macrophages. TNF-α binding to TNFR1 and TNFR2 may promote steatosis-to-NASH and HCC progression by activating several pathways. IL-12 binds to the IL-12 receptor, which is composed of IL-12Rβ1 and IL-12Rβ2, leading to STAT4 activation. IL-12 is involved in the progression of hepatitis delta virus infection and sclerosing cholangitis by activating MAIT cells and inducing Treg dysfunction. IL-2 not only controls HBV infection but also harnesses the antiviral effects of iNKT cells by inducing STAT5 activation. In addition, IL-2 ameliorates biliary injury and fibrosis in murine sclerosing cholangitis by boosting the intrahepatic Treg response

Text mining of the figure suggests these Homo sapiens genes: CXCL9, CD4, STAT1, CXCL1, NDUFA13, IL12RB2, IL12RB1, STAT4, IL2RA, IL2RB
